Pathway: dUMP biosynthesis
Organism: Brucella abortus (strain S19)

Class: Pyrimidine metabolism

Sub-pathway: dUMP from dCTP (dUTP route)
Step 2 of 2: Deoxyuridine 5'-triphosphate nucleotidohydrolase, gene dut (BAbS19_I15780), UniProt B2S7B5, EC 3.6.1.23
  dUTP + H2O = dUMP + diphosphate + H(+) [RHEA:10248]
  Cofactors: Mg(2+)
  Function: This enzyme is involved in nucleotide metabolism: it produces dUMP, the immediate precursor of thymidine nucleotides and it decreases the intracellular concentration of dUTP so that uracil cannot be incorporated into DNA.
  Evidence for the pathway: by sequence model
